Relations of Homo sapiens NRN1 in Comparative Toxicogenomics Database, through Pathway Commons
This database curates links between chemicals and genes. Its gene-to-gene pairs are inferred by rule, often only because both genes are linked to the same chemical, so the cited papers may not show a direct effect.

NRN1 has its expression controlled by CEBPA [PMID 32623605]; INS [PMID 28628672]; NOG [PMID 27188386].
NRN1 is affected by (-)-demecolcine [PMID 23649840]; 3-isobutyl-1-methyl-7H-xanthine [PMID 28628672]; 4,4'-sulfonyldiphenol [PMID 31601247]; 5-azacytidine [PMID 19194470]; CGP 52608 [PMID 28238834]; Vincristine [PMID 23649840]; acrylamide [PMID 32763439]; aflatoxin B1 [PMID 27153756]; all-trans-retinoic acid [PMID 33167477]; arsenite(3-) [PMID 23974009]; benzo[a]pyrene [PMID 27901495]; bisphenol A [PMID 28628672]; dexamethasone [PMID 28628672]; dioxygen [PMID 24236059, 24403227]; disodium selenite [PMID 18175754]; dorsomorphin [PMID 27188386]; entinostat [PMID 27188386]; ethyl methanesulfonate [PMID 23649840]; fonofos [PMID 22847954]; formaldehyde [PMID 23649840]; indometacin [PMID 28628672]; methyl methanesulfonate [PMID 23649840]; methylmercury chloride [PMID 34089799]; parathion [PMID 22847954]; potassium chromate [PMID 22714537].
NRN1 is affected by sodium arsenite [PMID 28589171]; terbufos [PMID 22847954]; tris(2-butoxyethyl) phosphate [PMID 29024780]; valproic acid [PMID 23179753, 25979313, 28001369, 32623605]; vorinostat [PMID 27188386].
NRN1 is in a complex with RORA.